microRNA: hsa-miR-6824-3p
Species: Homo sapiens
Database: miRTarBase
Content: experimentally tested microRNA to target interactions; genes are those of the organism named

Weak evidence from HITS-CLIP, PMID 19536157 (6):
GYS1, LSM10, PDE1B, THRA, PGM2L1, F9

Weak evidence from HITS-CLIP, PMID 23313552 (4):
- CNKSR3 (CNKSR family member 3)
- HNRNPA1 (heterogeneous nuclear ribonucleoprotein A1)
- HNRNPA1L2 (heterogeneous nuclear ribonucleoprotein A1 like 2)
- WNK1 (WNK lysine deficient protein kinase 1)

Weak evidence from HITS-CLIP, PMID 23824327 (12):
EPHB3, THBS2, FBXL16, SSBP2, GDE1, C1R, FAM216B, SYNRG, SLC27A4, MED18, PDE3A, MAGEB4

Weak evidence from HITS-CLIP, PMID 27418678 (1):
SEZ6

Weak evidence from HITS-CLIP, PMID 28735896 (1):
ANXA6

Weak evidence from PAR-CLIP, PMID 21572407 (3):
AKT1 NUCKS1 SPTLC1

Weak evidence from PAR-CLIP, PMID 22012620 (8):
PEX5L, TXNL1, PATZ1, IGF1R, CACUL1, PDF, RBM47, RPS11

Weak evidence from PAR-CLIP, PMID 22100165 (4):
IHH, PNKD, POFUT1, ZNRF2

Weak evidence from PAR-CLIP, PMID 23446348 (5):
RTL8A, PAFAH1B2, ARL5B, SIX5, ZNF772

Weak evidence from PAR-CLIP, PMID 23592263 (4):
- SF3B3 (splicing factor 3b subunit 3)
- ABCC6 (ATP binding cassette subfamily C member 6)
- ZNF148 (zinc finger protein 148)
- CCND1 (cyclin D1)

Weak evidence from PAR-CLIP, PMID 26701625 (6):
- CASTOR2 (cytosolic arginine sensor for mTORC1 subunit 2)
- CLU (clusterin)
- HLA-C (major histocompatibility complex, class I, C)
- HMGA2 (high mobility group AT-hook 2)
- RBM20 (RNA binding motif protein 20)
- ZNF461 (zinc finger protein 461)

Weak evidence from PAR-CLIP, PMID 27292025 (2):
MTRNR2L11, RTCB
